Pathway figure: Pathway map based on renal age-associated gene (RAAGs).Enriched molecular pathways based on the set of 634 RAAGs are displayed
Paper: Computational Drug Screening Identifies Compounds Targeting Renal Age-associated Molecular Profiles. Christian Koppelstaetter, et al. Comput Struct Biotechnol J. 2019;17:843-853. PMC6611921, Fig. 4
Automatic matches of the figure's words to Homo sapiens gene names (unchecked): CXCL6, TNFRSF11B, TNF, EGF, ITPR3, MTOR, CFB, C3

Caption: Pathway map based on renal age-associated gene (RAAGs).Enriched molecular pathways based on the set of 634 RAAGs are displayed. Pathway color-coding indicates number of assigned RAAGs. Inter-pathway links indicate pathways sharing a common set of genes. RAAGs showing concordant regulation in CKD progression that could be assigned to at least one of the enriched pathways are displayed in addition with the color-coding indicating fold-changes in the CKD transcriptomics dataset.
